Organism: Homo sapiens

Regulation collected from pathway and interaction resources:
CTCF (Transcriptional repressor CTCF) regulates transcription of [this gene product] [HOCOMOCO, JASPAR, ORegAnno, PAZAR, DoRothEA confidence A; PMID 22951020]

Intercellular roles and location: ecm, extracellular, secreted

Target: DEFB123
Identifier: Q8N688
Protein name: Beta-defensin 123